MNXR113813: 5'-oxoaverantin hydro-lyase [(1'S,5'S)-averufin forming]

Reaction: H(+) (MNXM1) + (S)-5'-oxoaverantin (MNXM8155) = (1'S,5'S)-averufin (MNXM9370) + H2O (WATER)
Mass and charge balanced.
Compounds:
- H(+) (MNXM1; mnx:PROTON), H, charge 1, SMILES [H+]
- (S)-5'-oxoaverantin (MNXM8155; chebi:77933), C20H17O8, charge -1, SMILES CC(=O)CCC[C@H](O)C1=C(O)C=C2C(=O)C3=C(C(=O)C2=C1O)C(O)=CC([O-])=C3
- (1'S,5'S)-averufin (MNXM9370; chebi:71537), C20H16O7, charge 0, SMILES C[C@]12CCC[C@H](O1)C1=C(C=C3C(=O)C4=C(C(=O)C3=C1O)C(O)=CC(O)=C4)O2
- H2O (WATER; mnx:WATER), H2O, charge 0, SMILES [H]O[H]
EC numbers: 4.2.1.142 (5'-oxoaverantin cyclase)

The same reaction in each source database:
- KEGG R10475 (5'-oxoaverantin hydro-lyase [(1'S,5'S)-averufin forming]): 5'-Oxoaverantin <=> (1'S,5'S)-Averufin + H2O
- MetaCyc RXN-9485: H+ + 5'-oxoaverantin => (1'S,5'S)-averufin + H2O
- Rhea 35671: (S)-5'-oxoaverantin + H(+) = (1'S,5'S)-averufin + H2O
- ModelSEED rxn25611 (RXN-9485.c; 5'-oxoaverantin hydro-lyase [(1'S,5'S)-averufin forming]): 5'-ketoaverantin = H2O + (1'S,5'S)-averufin
